Possible Homo sapiens genes, matched automatically to the figure's text: EBI3, GBP1, IRF1

Caption: Schematic diagram of the IL‐27 signaling pathway. IL‐27 is a heterodimeric cytokine composed of the p28 and EBI3 (Epstein–Barr virus‐induced gene 3) subunits. It signals by binding to a receptor complex on the cell membrane, which consists of gp130 (glycoprotein 130) and IL‐27Rα. This binding activates the Janus kinase (JAK)‐signal transducer and activator of transcription (STAT) pathway, leading to the phosphorylation of the downstream proteins STATs. Phosphorylated STAT (pSTAT) dimers are translocated into the nucleus, where they bind to the ISRE (interferon‐stimulated regulatory element) and GAS (gamma‐activated sequence) DNA response elements, respectively. This initiates the transcription of various target genes, such as GBP1 (guanylate‐binding protein 1) and IRF1 (interferon regulatory factor 1), which are involved in a wide range of biological activities. Moreover, this pathway is strongly regulated by several negative regulatory proteins, including SOCS (suppressor of cytokine signaling) family proteins, PTP (protein tyrosine phosphatase), and PIAS (protein inhibitor of activated STAT) family proteins (created with Figdraw, https://www.figdraw.com)
Paper: IL‐27: A Double‐Edged Sword in Immune Regulation via JAK‐STAT Orchestration. Xiangqi Zhang, et al. J Immunol Res. 2026;2026(NA). PMC13239342, F1
Pathway figure: IL‐27 signaling pathway
